Pathway: Cell wall biogenesis
Organism: Oceanobacillus iheyensis (strain DSM 14371 / CIP 107618 / JCM 11309 / KCTC 3954 / HTE831)

Class: Cell wall biogenesis

Member: Polyisoprenyl-teichoic acid--peptidoglycan teichoic acid transferase TagU, gene tagU (OB2530), UniProt Q8ENF3, EC 2.7.8.-
  Location: Cell membrane; Single-pass type II membrane protein
  Function: May catalyze the final step in cell wall teichoic acid biosynthesis, the transfer of the anionic cell wall polymers (APs) from their lipid-linked precursor to the cell wall peptidoglycan (PG).
  Evidence for the pathway: by sequence model
